(S)-allantoin degradation in Saccharomyces cerevisiae (strain ATCC 204508 / S288c) (Baker's yeast)

Class: Nitrogen metabolism

Member: Ureidoglycolate lyase, gene DAL3 (YIR032C), UniProt P32459, EC 4.3.2.3
  (S)-ureidoglycolate = urea + glyoxylate [RHEA:11304] PMID:3915539
  Function: Catalyzes the catabolism of the allantoin degradation intermediate (S)-ureidoglycolate, generating urea and glyoxylate. Involved in the utilization of allantoin as secondary nitrogen source when primary sources are limiting.

Sub-pathway: allantoate from (S)-allantoin
Step 1 of 1: Allantoinase, gene DAL1 (YIR027C), UniProt P32375, EC 3.5.2.5
  (S)-allantoin + H2O => allantoate + H(+) [RHEA:17029] PMID:1803816
  Cofactors: Zn(2+)
  Function: Catalyzes the conversion of allantoin (5-ureidohydantoin) to allantoic acid by hydrolytic cleavage of the five-member hydantoin ring. Involved in the utilization of purines as secondary nitrogen sources, when primary sources are limiting.
  Evidence for the pathway: curator inference (PMID:1803816)

Sub-pathway: (S)-ureidoglycolate from allantoate (aminidohydrolase route)
Step 1 of 1: Allantoicase, gene DAL2 (YIR029W), UniProt P25335, EC 3.5.3.4
  allantoate + H2O = (S)-ureidoglycolate + urea [RHEA:11016]
